MNXR169225: reaction in the MetaNetX namespace

Reaction: UDP (MNXM1102128) + H(+) (MNXM1) + 1,2-di-(9Z-octadecenoyl)-3-beta-D-galactosyl-sn-glycerol (MNXM32171) = UDP-alpha-D-galactose (MNXM1104754) + 1,2-di-(9Z-octadecenoyl)-sn-glycerol (MNXM741599)
Mass and charge balanced.

The same reaction in each source database:
- Rhea 48480: 1,2-di-(9Z-octadecenoyl)-sn-glycerol + UDP-alpha-D-galactose = 1,2-di-(9Z-octadecenoyl)-3-beta-D-galactosyl-sn-glycerol + UDP + H(+)
